Caption: Model of C. difficile toxin and sporulation regulation. RstA negatively impacts its own expression. RstA positively affects sporulation through an undetermined regulatory pathway. RstA negatively influences both motility and toxin production through the flagellar-specific sigma factor, SigD. In addition, CodY directly represses tcdR transcription (), and CcpA directly represses tcdR, tcdA and tcdB gene expression (, ). However, CodY- and CcpA-dependent toxin regulation is not influenced by RstA in the conditions tested.
Paper: A Novel Regulator Controls Clostridium difficile Sporulation, Motility and Toxin Production. Adrianne N. Edwards, et al. Mol Microbiol. ;100(6):954-971. PMC4899322, F8
Pathway figure: Model of C
